MNXR129683: coccolysin

Reaction: Unknown = an insulin B-chain + H2O
Not balanced or not checked.
Compounds:
- Unknown (MNXM1104963; sabiorkM:7)
- an insulin B-chain (MNXM3621; metacycM:Insulin-B-chains), C4H4N2O3*4, charge 0, SMILES [*]N[C@@H]([*])C(=O)N[C@@H]([*])C(=O)O[*]
- H2O (WATER; mnx:WATER), H2O, charge 0, SMILES [H]O[H]
EC numbers: 3.4.24.30 (coccolysin)

The same reaction in each source database:
- SABIO-RK 10397: H2O + Insulin B chain = Unknown
